N(6),N(6)-dimethyladenine
Rattus norvegicus, Comparative Toxicogenomics Database, MeSH C001020

Interactions in context:
- N(6),N(6)-dimethyladenine inhibits the reaction [Cadmium Chloride results in increased expression of A2M protein] (PMID 15618353)
- N(6),N(6)-dimethyladenine promotes the reaction [Cadmium Chloride results in decreased expression of CDH1 protein] (PMID 15618353)
- N(6),N(6)-dimethyladenine promotes the reaction [Cadmium Chloride results in decreased expression of CDH2 protein] (PMID 15618353)
- N(6),N(6)-dimethyladenine promotes the reaction [Cadmium Chloride results in decreased expression of CTNNB1 protein] (PMID 15618353)
- N(6),N(6)-dimethyladenine inhibits the reaction [Cadmium Chloride results in increased phosphorylation of and results in increased activity of MAPK8 protein] (PMID 15618353)
- N(6),N(6)-dimethyladenine inhibits the reaction [Cadmium Chloride results in increased phosphorylation of and results in increased activity of MAPK9 protein] (PMID 15618353)
- N(6),N(6)-dimethyladenine promotes the reaction [Cadmium Chloride results in decreased expression of OCLN protein] (PMID 15618353)
- N(6),N(6)-dimethyladenine promotes the reaction [Cadmium Chloride results in decreased expression of TJP1 protein] (PMID 15618353)
